A KEGG ortholog group

Functional classification
* KEGG Orthology (KO) > Brite Hierarchies > Protein families: genetic information processing > Transcription factors
* Transcription factors > Eukaryotic type > Helix-turn-helix > Homeo domain ANTP: HOXL

Name of this ortholog: homeobox protein HoxB/C/D9
KEGG ortholog K09294
Symbol: HOX_9

Genes in model organisms
* Homo sapiens (human): HOXB9, HOXC9, HOXD9
* Mus musculus (house mouse): Hoxa9, Hoxb9, Hoxc9, Hoxd9
* Rattus norvegicus (rat): Hoxb9, Hoxc9, Hoxd9
* Danio rerio (zebrafish): hoxb9a, hoxd9a, hoxc9a

References
* Malicki J et al. Functional analysis of the mouse homeobox gene HoxB9 in Drosophila development. Mech Dev 42:139-50 (1993) PMID:8105876
* Erselius JR et al. Structure and expression pattern of the murine Hox-3.2 gene. Development 110:629-42 (1990) PMID:1723949
* Zappavigna V et al. HOX4 genes encode transcription factors with potential auto- and cross-regulatory capacities. EMBO J 10:4177-87 (1991) PMID:1756725
